Rep, Rab escort protein (Drosophila melanogaster)
=================================================

Lipid-related gene in the LIPID MAPS Proteome Database (LMP009162). Gene ID 37246. UniProt Q9V8W3.

Synonyms: CG8432; Dmel\CG8432; REP
Map Location: 56D13-56D13
Function: Binds unprenylated Rab proteins, presents it to the catalytic component B, and remains bound to it after the geranylgeranyl transfer reaction. The component A is thought to be regenerated by transferring its prenylated Rab to a protein acceptor (By similarity).
Similarity: Belongs to the Rab GDI family.
Subcellular Location: Cytoplasm, perinuclear region . Cytoplasm, cytoskeleton, spindle pole . Note=Coordinated with the cell cycle, located around nuclei during prophase and telophase. Located to spindle poles during metaphase.
GO function: GTPase activator activity (IEA)
GO process: cell cycle (IEA); neurotransmitter secretion (NAS); protein geranylgeranylation (IDA); vesicle-mediated transport (NAS)
GO component: aster (IDA); cytoplasm (ISS); membrane (ISS); perinuclear region of cytoplasm (IDA); spindle pole (IDA); synaptic vesicle (NAS)
Domains: GDP_dissociation_inhibitor; Rab protein geranylgeranyltransferase component A, eukaryota